ybeC
Bacillus subtilis 168, DBTBS 4.1

Genes
Genes Synonyms Direction Genome position Function COG ID
ybeC
+ 231348..232967 COG0531E

Operon evidence: Northern blotting (1.6 kb transcript); upstream and downstream genes are on the opposite strand
Reference: BSORF

Promoters

No Data

Terminator

Terminator sequence Absolute position Position from stop codon Free energy [kcal/mol] Downstream of
GAAAACCTTGCGATAGTTGTCGCAAGGTTTTTTGCTTTTAAT
     >>>>>>>>>    <<<<<<<<<
232982..233003
15..36
-15.9
ybeC
